Reaction: Acryloylhydroxamic acid (MNXM166875) + NH4(+) (MNXM729302) = acrylamide (MNXM3208) + hydroxylamine (MNXM730229)
Not balanced or not checked.
Compounds:
- Acryloylhydroxamic acid (MNXM166875; sabiorkM:24973)
- NH4(+) (MNXM729302; chebi:28938), H4N, charge 1, SMILES [H][N+]([H])([H])[H]
- acrylamide (MNXM3208; chebi:28619), C3H5NO, charge 0, SMILES C=CC(N)=O
- hydroxylamine (MNXM730229; chebi:15429), H3NO, charge 0, SMILES [H]ON([H])[H]

The same reaction in each source database:
- SABIO-RK: Hydroxylamine + Acrylamide = NH3 + Acryloylhydroxamic acid

Names: amidase
EC numbers: 3.5.1.4 (amidase)
Source identifiers: SABIO-RK 10138
MetaNetX MNXR129472
